Organism: Homo sapiens

Regulation collected from pathway and interaction resources:
MYC (Myc proto-oncogene protein) activates [this gene product] [SPIKE; PMID 17093053]
AR (Androgen receptor) regulates transcription of [this gene product] [HTRIdb; PMID 20610535]

Intercellular roles and location: intracellular, transmembrane

Target: DNAJC19
Identifier: Q96DA6
Protein name: Mitochondrial import inner membrane translocase subunit TIM14